MNXR109288: reaction in the MetaNetX namespace

Reaction: Reduced acceptor (MNXM1102419) + (3Z)-phytochromobilin (MNXM733867) = (3Z)-Phycocyanobilin (MNXM733826) + Acceptor (MNXM8975)
Not balanced or not checked.
Compounds:
- Reduced acceptor (MNXM1102419; keggC:C00030)
- (3Z)-phytochromobilin (MNXM733867; chebi:57439), C33H34N4O6, charge -2, SMILES C=CC1=C(C)/C(=C/C2=N/C(=C\C3=C(CCC(=O)[O-])C(C)=C(/C=C4\NC(=O)[C@H](C)\C4=C\C)N3)C(CCC(=O)[O-])=C2C)NC1=O
- (3Z)-Phycocyanobilin (MNXM733826; keggC:C05786), C33H38N4O6, charge 0, SMILES C/C=C1C(=C\C2=C(C)C(CCC(=O)O)=C(/C=C3\N=C(/C=C4\NC(=O)C(CC)=C4C)C(C)=C3CCC(=O)O)N2)\NC(=O)[C@@H]\1C
- Acceptor (MNXM8975; keggC:C00028)

The same reaction in each source database:
- KEGG R05040: (3Z)-Phycocyanobilin + Acceptor <=> (3Z)-Phytochromobilin + Reduced acceptor + 2 H+
